Acsm4 (MGI:MGI:2681844)
GO-CAM causal activity model. Organism: Mus musculus.

Other statements:
- Acsm4 (located in mitochondrion) [high throughput direct assay: PMID 18614015]